Organism: Oceanospirillales/Alteromonadales
Source: RegPrecise 3
Regulator type: Transcription factor
Regulation mode: repressor
Genomes: Saccharophagus degradans 2-40 (2 genes); Reinekea sp. MED297 (3 genes); Alcanivorax borkumensis SK2 (2 genes); Cellvibrio japonicus Ueda107 (4 genes)
Most common sites: AGATGTAATATACATGCATCT, AGATGCATAATAAATGTATCT, AGATGTATATTAAATGCATCT, AAATGTAATTTAATTACATAA, ACCTCCAAAAAATGAGTATCT, AGATACTCATTTTTTGGAGGT

Regulated gene orthologs, most conserved first:
- nsrR (Nitrite-sensitive transcriptional repressor NsrR): 4 of 4 genomes (Sde_0101, MED297_07531, ABO_2120, CJA_1549)
- nnrS (NnrS protein involved in response to NO): 3 of 4 genomes (Sde_0102, MED297_07536, CJA_1548)
- hmp (Flavohemoprotein (Hemoglobin-like protein) (Flavohemoglobin) (Nitric oxide dioxygenase) (EC 1.14.12.17)): 1 of 4 genomes (ABO_2119)
- DUF454 (Hypothetical protein DUF454): 1 of 4 genomes (CJA_1547)
- norB (Nitric-oxide reductase (EC 1.7.99.7), quinol-dependent): 1 of 4 genomes (CJA_1546)

Regulog: NsrR - Oceanospirillales/Alteromonadales
Biological process: Nitrosative stress response
Effector: Nitric oxide
Regulator family: Rrf2
